ModelSEED biochemistry: compounds

coenzyme F430 (cpd44480): formula C42H46N6NiO13, charge -2, mass 901.558; SMILES C[C@@]12CC(=O)N[C@@]13C[C@H]1[C@@H](CCC(=O)[O-])[C@](C)(CC(N)=O)C4=[N+]1[Ni]15[N]6C(=CC(=[N+]31)[C@H]2CCC(=O)[O-])[C@@H](CC(=O)[O-])[C@H](CCC(=O)[O-])C6=C1C(=O)CC[C@@H]2C1=[N+]5C(C4)[C@H]2CC(=O)[O-]; InChIKey XRQHVGHRNYFUQS-KSSXDADGSA-J; synonyms cofactor F430; MetaCyc CPD-19766
a thiazole (cpd44481): formula C3H3NS, charge 0, mass 85.123; SMILES c1cscn1; InChIKey FZWLAAWBMGSTSO-UHFFFAOYSA-N; MetaCyc Thiazoles
(RS)-phospho-3-sulfolactate (cpd44482): formula C3H3O9PS, charge -4, mass 246.085; SMILES O=C([O-])C(CS(=O)(=O)[O-])OP(=O)([O-])[O-]; InChIKey CABHHUMGNFUZCZ-UHFFFAOYSA-J; synonyms (2RS)-2-O-phosphonato-3-sulfonatolactate; (2RS)-O-phospho-3-sulfolactate; (RS)-phosphosulfolactate; MetaCyc CPD-11803
an S-glycosyl compound (cpd44483): MetaCyc S-glycosyl-compounds
glutathione and derivatives (cpd44484): MetaCyc All-Glutathiones
a sulfonamide (cpd44485): formula H2NO2RS, charge 0; SMILES *S(N)(=O)=O; MetaCyc Sulfonamides
a diaryl sulfone derivative (cpd44486): MetaCyc Diaryl-Sulfone-Derivatives
a -SH Compound (cpd44487): MetaCyc SH-Compounds
an organosulfur heterocyclic compound (cpd44488): MetaCyc Organosulfur-Heterocyclic-Compounds
a sulfone (cpd44489): formula O2R2S, charge 0; SMILES *S(*)(=O)=O; MetaCyc Sulfones
a sulfhydryl reagent (cpd44490): MetaCyc Sulfhydryl-Reagents
a flavanone-beta-D-glucoside (cpd44491): MetaCyc Flavanone-Beta-D-Glucosides
a sulfonate (cpd44492): formula O3RS, charge -1; SMILES *S(=O)(=O)[O-]; synonyms a sulfonic acid; an organosulfonate; MetaCyc SULFONATES
a flavonoid beta-D-glucoside (cpd44493): MetaCyc Flavonoid-Beta-D-Glucosides; reaction: H2O + a flavonoid beta-D-glucoside <=> D-Glucose + Flavonoids (rxn59633)
an isoflavone glycoside (cpd44494): synonyms a glycosyloxyisoflavone; MetaCyc Isoflavone-Glycosides
a flavone glycoside (cpd44495): synonyms a glycosyloxyflavone; MetaCyc Flavone-Glycosides
an arabinoside (cpd44496): MetaCyc Arabinosides
a furanoside (cpd44497): MetaCyc Furanosides
a galactofuran (cpd44498): formula C94H155NO41P2, charge -2, mass 2017.188; SMILES CC(=O)N[C@H]1[C@H](OP(=O)([O-])OP(=O)([O-])OC/C=C(/C)CC/C=C(/C)CC/C=C(/C)CC/C=C(/C)CC/C=C(/C)CC/C=C(/C)CC/C=C(/C)CC/C=C(/C)CC/C=C(\C)CCC=C(C)C)O[C@H](CO)[C@@H](O[C@@H]2O[C@@H](C)[C@H](O[C@@H]3OC([C@@H](CO)O[C@@H]4OC([C@H](O)CO[C@@H]5OC([C@@H](CO)O[C@@H]6OC([C@H](O)CO[C@@H]7OC([C@H](O)CO)[C@H](O)[C@H]7O)[C@H](O)[C@H]6O)[C@H](O)[C@H]5O)[C@H](O)[C@H]4O)[C@H](O)[C@H]3O)[C@@H](O)[C@H]2O)[C@@H]1O; InChIKey QXFIIIWZBMARED-JEVQGCJMSA-L; synonyms a beta-D-Galf-(1->6)-beta-D-Galf-(1->5)-beta-D-Galf-Rha-GlcNAc-P-P-C50; MetaCyc Galactofuran
an aminoglycoside (cpd44499): synonyms a aminoglycoside; MetaCyc Aminoglycosides
a 4,6-CH3(COO-)C-D-galactoside (cpd44500): formula C9H12O8R, charge -1; SMILES *OC1OC2COC(C)(C(=O)[O-])O[C@@H]2[C@H](O)[C@H]1O; MetaCyc Pyruvoyl-D-Gal-R
a kinamycin (cpd44501): MetaCyc Kinamycins
jadomycin A (cpd44502): formula C24H21NO6, charge 0, mass 419.433; SMILES CC[C@H](C)[C@H]1C(=O)OC2c3cc(C)cc(O)c3C3=C(C(=O)c4c(O)cccc4C3=O)N21; InChIKey AVMSKCRHMKXYOO-ZSISJILLSA-N; MetaCyc Jadomycin-A
jadomycin B (cpd44503): formula C30H31NO9, charge 0, mass 549.576; SMILES CC[C@H](C)[C@H]1C(=O)OC2c3cc(C)cc(O)c3C3=C(C(=O)c4c(O[C@H]5C[C@@H](O)[C@@H](O)[C@H](C)O5)cccc4C3=O)N21; InChIKey BSBSCJRAEMDCHC-LVOPHWFOSA-N; MetaCyc Jadomycin-B
L-glucopyranose (cpd44504): formula C6H12O6, charge 0, mass 180.157; SMILES OC[C@@H]1OC(O)[C@@H](O)[C@H](O)[C@H]1O; InChIKey WQZGKKKJIJFFOK-ZZWDRFIYSA-N; MetaCyc L-glucopyranose; reaction: NAD + L-glucopyranose <=> NADH + H+ + L-glucono-1,5-lactone (rxn60373)
L-glucofuranose (cpd44505): formula C6H12O6, charge 0, mass 180.157; SMILES OC[C@H](O)[C@@H]1OC(O)[C@@H](O)[C@@H]1O; InChIKey AVVWPBAENSWJCB-HOWGCPQDSA-N; MetaCyc L-glucofuranose
a flavanol glycoside (cpd44506): MetaCyc Flavanol-glycosides
a phenolphthiocerol B (cpd44508): formula C31H56O4R, charge 0; SMILES CO[C@H](C)[C@@H](C)CCCC[C@@H](O)C[C@H](O)CCCCCCCCCCCCC*c1ccc(O)cc1; MetaCyc Phenolphthiocerol-B
a modified menaquinone (cpd44509): MetaCyc Modified-Menaquinones
a phenolphthiocerol A (cpd44510): formula C32H58O4R, charge 0; SMILES CC[C@@H](OC)[C@@H](C)CCCC[C@@H](O)C[C@H](O)CCCCCCCCCCCCC*c1ccc(O)cc1; MetaCyc Phenolphthiocerol-A
an unknown electron carrier (cpd44511): synonyms an unknown electron acceptor; an unknown electron donor; MetaCyc Hydride-Acceptors
a membrane-bound electron carrier (cpd44512): MetaCyc Membrane-Electron-Carriers
a mycofactocin (cpd44513): MetaCyc Mycofactocins
a flavin electron carrier (cpd44514): MetaCyc Flavin-Electorin-Carriers
a redox electron carrier (cpd44515): MetaCyc Redox-Electron-Carriers
a glucuronoside acceptor (cpd44516): MetaCyc Glucuronoside-Acceptors
a sugar acceptor (cpd44517): MetaCyc Sugar-Acceptors; reaction: an NDP-sugar + a sugar acceptor <=> H+ + Nucleoside-Diphosphates (rxn57096)
a methyl group donor (cpd44518): synonyms a methyl donor; a methyl group acceptor; MetaCyc Methyl-Acceptors
an acetyl acceptor (cpd44519): MetaCyc Acetyl-Acceptors
a vitamin B6 (cpd44520): MetaCyc Vitamins-B6
a prenylflavanone (cpd44521): synonyms a prenylated flavanone; MetaCyc PRENYLFLAVANONES
a hydroxyflavonone (cpd44522): MetaCyc Hydroxyflavonones
a flavanone glycoside (cpd44523): MetaCyc Flavanone-Glycosides
a tocopherol (cpd44525): formula C26H41O2R3, charge 0; SMILES *c1c(*)c2c(c(*)c1O)CC[C@@](C)(CCCC(C)CCCC(C)CCCC(C)C)O2; MetaCyc Tocopherols
a tocotrienol (cpd44527): formula C26H35O2R3, charge 0; SMILES *c1c(*)c2c(c(*)c1O)CC[C@@](C)(CC/C=C(\C)CC/C=C(\C)CCC=C(C)C)O2; MetaCyc Tocotrienols
a pentose 1-phosphate (cpd44528): MetaCyc PENTOSE-1-PHOSPHATES
a D-aldose 1-phosphate (cpd44529): MetaCyc D-Aldose-1-phosphates
NADHX (cpd44530): formula C21H29N7O15P2, charge -2, mass 681.445; SMILES NC(=O)C1=CN([C@@H]2O[C@H](COP(=O)([O-])OP(=O)([O-])OC[C@H]3O[C@@H](n4cnc5c(N)ncnc54)[C@H](O)[C@@H]3O)[C@@H](O)[C@H]2O)C(O)CC1; InChIKey IDBZKGQRLBFUFQ-SYZDXSIJSA-L; MetaCyc NADHX
alpha-NAD(P)+ (cpd44531): formula C21H25N7O14P2R, charge -1; SMILES *O[C@@H]1[C@H](O)[C@@H](COP(=O)([O-])OP(=O)([O-])OC[C@H]2O[C@H]([n+]3cccc(C(N)=O)c3)[C@H](O)[C@@H]2O)O[C@H]1n1cnc2c(N)ncnc21; synonyms alpha-NAD(P); MetaCyc Alpha-NAD-P
NADPHX (cpd44532): formula C21H28N7O18P3, charge -4, mass 759.41; SMILES NC(=O)C1=CN([C@@H]2O[C@H](COP(=O)([O-])OP(=O)([O-])OC[C@H]3O[C@@H](n4cnc5c(N)ncnc54)[C@H](OP(=O)([O-])[O-])[C@@H]3O)[C@@H](O)[C@H]2O)C(O)CC1; InChIKey SZKXTJUOKARGIY-SYZDXSIJSA-J; MetaCyc NADPHX
a polymer segment enzyme substrate (cpd44533): MetaCyc Polymer-Segment-Enzyme-Substrates
alpha-NAD(P)H (cpd44534): formula C21H26N7O14P2R, charge -2; SMILES *O[C@@H]1[C@H](O)[C@@H](COP(=O)([O-])OP(=O)([O-])OC[C@H]2O[C@H](N3C=CCC(C(N)=O)=C3)[C@H](O)[C@@H]2O)O[C@H]1n1cnc2c(N)ncnc21; MetaCyc Alpha-NAD-P-H
D-perosaminopyranose (cpd44535): formula C6H14NO4, charge 1, mass 164.181; SMILES C[C@H]1OC(O)[C@@H](O)[C@@H](O)[C@@H]1[NH3+]; InChIKey RJKBJEZZABBYBA-QTVWNMPRSA-O; MetaCyc D-perosaminopyranose
an alditol phosphate (cpd44536): MetaCyc Alditol-phosphates
a sugar bisphosphate (cpd44537): MetaCyc Sugar-bisphosphates
a sugar 5-phosphate (cpd44538): MetaCyc SUGAR-5-PHOSPHATES
an imide (cpd44539): formula C2NO2R3, charge 0; SMILES *C(=O)N(*)C(*)=O; MetaCyc Imides
an unknown quinone (cpd44540): synonyms UQ or MQ; MetaCyc Unknown-Quinones
an aldose phosphate (cpd44541): MetaCyc Aldose-Phosphates
a carboxamide (cpd44542): formula CNOR3, charge 0; SMILES *C(=O)N(*)*; MetaCyc Carboxamides
a uronate phosphate (cpd44543): synonyms a uronic acid phosphate; MetaCyc Uronate-Phosphate
a sugar 6-phosphate (cpd44544): MetaCyc SUGAR-6-PHOSPHATES
a cyclic amide (cpd44545): MetaCyc Cyclic-Amides
a hexose phosphate (cpd44546): MetaCyc Hexose-phosphates
a beta-glucoside 6-phosphate (cpd44547): formula C6H10O9PR, charge -2; SMILES *O[C@@H]1O[C@H](COP(=O)([O-])[O-])[C@@H](O)[C@H](O)[C@H]1O; MetaCyc Beta-Glucoside-6-P
a pentose phosphate (cpd44548): MetaCyc Pentose-phosphates
dehydrodiconiferyl aldehyde (cpd44549): formula C20H20O6, charge 0, mass 356.374; SMILES COc1cc(C2Oc3c(OC)cc(/C=C/C=O)cc3C2CO)ccc1O; InChIKey GWCSSLSMGCFIFR-ONEGZZNKSA-N; synonyms (2E)-3-[2-(4-hydroxy-3-methoxyphenyl)-3-(hydroxymethyl)-7-methoxy-2,3-dihydrobenzofuran-5-yl] acrylaldehyde; DCA-L; MetaCyc CPD-18967
a cyclic terpene ketone (cpd44550): MetaCyc Cyclic-Terpene-Ketones
acharan sulfate (cpd44551): formula C28H38N2O29R2S2, charge -4; SMILES *O[C@H]1O[C@H](CO)[C@@H](O[C@@H]2O[C@@H](C(=O)[O-])[C@@H](O[C@H]3O[C@H](CO)[C@@H](O[C@@H]4O[C@@H](C(=O)[O-])[C@@H](O*)[C@H](O)[C@H]4OS(=O)(=O)[O-])[C@H](O)[C@H]3NC(C)=O)[C@H](O)[C@H]2OS(=O)(=O)[O-])[C@H](O)[C@H]1NC(C)=O; MetaCyc Acharan
heparosan (cpd44552): formula C28H40N2O23R2, charge -2; SMILES *O[C@H]1O[C@H](CO)[C@@H](O[C@@H]2O[C@H](C(=O)[O-])[C@@H](O[C@H]3O[C@H](CO)[C@@H](O[C@@H]4O[C@H](C(=O)[O-])[C@@H](O*)[C@H](O)[C@H]4O)[C@H](O)[C@H]3NC(C)=O)[C@H](O)[C@H]2O)[C@H](O)[C@H]1NC(C)=O; synonyms heparan; MetaCyc Heparosan
a terpene ketone (cpd44553): MetaCyc Terpene-ketones
a hydroxyketone (cpd44554): MetaCyc Hydroxyketones
vitamin A (cpd44555): synonyms tocopherol; MetaCyc Vitamin-A
a B vitamin (cpd44556): MetaCyc B-vitamins
a vitamin D (cpd44557): MetaCyc Vitamin-D
vitamin E (cpd44558): formula C11H10O2R4, charge 0; SMILES *C[C@]1(C)CCc2c(*)c(O)c(*)c(*)c2O1; synonyms a tocochromenol; MetaCyc Vitamin-E
a chromanone (cpd44559): MetaCyc Chromanones
a very-long-chain alcohol--very-long-chain acyl wax ester (cpd44560): formula C47H92O2R2, charge 0; SMILES *CCCCCCCCCCCCCCCCCCCCCCCOC(=O)CCCCCCCCCCCCCCCCCCCCCCC*; MetaCyc VLC-alcohol-VLC-acyl-ester
a medium-chain alcohol--long-chain acyl wax ester (cpd44561): formula C19H36O2R2, charge 0; SMILES *CCCCCCCCCCCCC(=O)OCCCCCC*; MetaCyc MC-alcohol-LC-acyl-ester
a medium-chain alcohol--very-long-chain acyl wax ester (cpd44562): formula C30H58O2R2, charge 0; SMILES *CCCCCCCCCCCCCCCCCCCCCCCC(=O)OCCCCCC*; MetaCyc MC-alcohol-VLC-acyl-ester
a long-chain alcohol--very-long-chain acyl wax ester (cpd44563): formula C37H72O2R2, charge 0; SMILES *CCCCCCCCCCCCCCCCCCCCCCCC(=O)OCCCCCCCCCCCCC*; MetaCyc LC-alcohol-VLC-acyl-ester
a simple coumarin (cpd44564): synonyms a furocoumarin; MetaCyc Simple-Coumarins
a furanocoumarin (cpd44565): MetaCyc Furanocoumarins
a pyranocoumarin (cpd44566): MetaCyc Pyranocoumarins
a pyron-substituted coumarin (cpd44567): MetaCyc Pyrone-substituted-coumarins
an isoflavonoid (cpd44569): formula C15H5OR9, charge 0; SMILES *c1cc(C2C(*)Oc3c(*)c(*)c(*)c(*)c3C2*)cc(*)c1*; synonyms an isoflavanoid; MetaCyc Isoflavonoids
a flavan (cpd44570): formula C15H3OR11, charge 0; SMILES *c1c(*)c(*)c(C2Oc3c(*)c(*)c(*)c(*)c3C(*)C2*)c(*)c1*; MetaCyc Flavanoids
an aurone (cpd44571): MetaCyc AURONE
a coumestan (cpd44572): formula C15O2R10, charge 0; SMILES *c1c(*)c(*)c2c(c1*)OC(*)(*)c1c-2oc2c(*)c(*)c(*)c(*)c12; MetaCyc coumestans
a neoflavonoid (cpd44573): MetaCyc Neoflavonoids
a 4'-methoxyflavonoid (cpd44574): synonyms a 4'-O-methylflavonoid; MetaCyc 4-O-methylflavonoids
a flavonoid glycoside (cpd44575): synonyms a glycosyloxyflavonid; MetaCyc Flavonoid-Glycosides
a dihydrochalcone (cpd44576): MetaCyc Dihydrochalcones
a rotenone (cpd44577): formula C16H3O3R9, charge 0; SMILES *c1c(*)c(*)c2c(c1*)OC1C(*)Oc3c(*)c(*)c(*)c(*)c3C1C2=O; MetaCyc Rotenoids
a chromenone (cpd44578): MetaCyc Chromenones
a chromene (cpd44579): MetaCyc Chromenes
a chromane (cpd44580): MetaCyc Chromanes
a stigmasteryl ester (18:3) (cpd44581): formula C30H47O2R, charge 0; SMILES *C(=O)O[C@H]1CC[C@@]2(C)C(=CCC3C4CCC([C@H](C)/C=C/[C@@H](CC)C(C)C)[C@@]4(C)CCC32)C1; MetaCyc stigmasteryl-esters-18-3
a stigmasteryl ester (18:2) (cpd44582): formula C30H47O2R, charge 0; SMILES *C(=O)O[C@H]1CC[C@@]2(C)C(=CCC3C4CCC([C@H](C)/C=C/[C@@H](CC)C(C)C)[C@@]4(C)CCC32)C1; MetaCyc stigmasteryl-ester-18-2
a campesteryl ester(18:3) (cpd44583): formula C29H47O2R, charge 0; SMILES *C(=O)O[C@H]1CC[C@@]2(C)C(=CCC3C4CCC([C@H](C)CC[C@@H](C)C(C)C)[C@@]4(C)CCC32)C1; synonyms an 18:3-campesteryl ester; MetaCyc 18-3-Campesteryl-Esters